# 4,5-Dihydroxypyrene + Oxygen <=> Phenanthrene-4,5-dicarboxylate
KEGG reaction R09163

## Equation
4,5-Dihydroxypyrene + Oxygen <=> Phenanthrene-4,5-dicarboxylate

## Compounds
- Oxygen (C00007, O2)
- 4,5-Dihydroxypyrene (C18250, C16H10O2)
- Phenanthrene-4,5-dicarboxylate (C18252, C16H10O4)

## Substrate-product pairs
- 4,5-Dihydroxypyrene / Phenanthrene-4,5-dicarboxylate (RC02455)

## Pathways
- Polycyclic aromatic hydrocarbon degradation (map00624)
- Microbial metabolism in diverse environments (map01120)

## Enzymes
- (EC 1.13.11.-)

## Comment
- 4,5-dihydroxypyrene dioxygenase
